Epirubicin Predicted Metabolism Pathway (SMP0174652)

Organism: Homo sapiens
Category: Metabolic

Summary:
Metabolites of sildenafil are predicted with biotransformer.

Proteins:
Cytochrome P450 3A4 (CYP3A4, P08684)

Compounds and other labels in the diagram:
Epirubicin; Liver

References:
PMID 35536252, PMID 11181494, PMID 3460094, PMID 3267210